# cyclohexadienyl dehydratase precursor (pheC, PA3475)

Organism: Pseudomonas aeruginosa PAO1
Location: Periplasmic
General function: cellular amino acid metabolic process, response to stimulus, transport
Specific function: 3-dehydroquinate dehydratase activity, transporter activity